Reaction: 4 Hydroxypentanoyl CoA (MNXM1091958) + ATP (MNXM3) = 4 Phosphooxypentanoyl CoA (MNXM1091976) + ADP (MNXM40333)
Not balanced or not checked.

The same reaction in each source database:
- BiGG: ADP C10H12N5O10P2 + H+ + 4 Phosphooxypentanoyl CoA = ATP C10H12N5O13P3 + 4 Hydroxypentanoyl CoA

Names: 4 Hydroxypentanoyl CoA kinase

Source identifiers: BiGG 4HPTNCOAK
MetaNetX MNXR154021
